coenzyme B/coenzyme M regeneration III (coenzyme F420-dependent)

Organisms with evidence: Methanosarcina acetivorans C2A
Source: MetaCyc

Identifier: PWY-7866
Synonyms: CoB/CoM regeneration III; CoB-CoM heterodisulfide reduction III; coenzyme B-coenzyme M heterodisulfide reduction III
Pathway class: Coenzyme B/Coenzyme M Regeneration
Expected taxonomic range: Methanopyri; Methanobacteria; Methanococci; Methanomicrobia

Steps:
1. CoB-CoM heterodisulfide + 2 reduced factor 420 + 2 oxidized ferredoxin [iron-sulfur] cluster => coenzyme B + coenzyme M + 2 oxidized factor 420 + 2 reduced ferredoxin [iron-sulfur] cluster + 2 H+ (EC 1.8.98.4; RXN-18528)
   enzyme: coenzyme F420:CoB—CoM heterosulfide,ferredoxin reductase [Methanosarcina acetivorans C2A], encoded by hdrC2 (MA_4236) + hdrB2 (MA_4237) + hdrA2 (MA_2868); cofactors: FAD, a [4Fe-4S] iron-sulfur cluster

Genes (3): hdrC2, hdrB2, hdrA2
